DCXR (dicarbonyl/L-xylulose reductase)
Signalling relations curated in SPIKE. Organism: Homo sapiens.

- Interacts with: GSTK1 (Y2H) [PMID 17145710]; TRAF6 (Y2H) [PMID 17145710]